Text mining of the figure suggests these Homo sapiens genes: PGF, OXT, ELK1, MT-CO2, EEF2, RHOA

Caption: The KEGG graph of the OXT signaling pathway
Paper: Flaxseed (Linum usitatissimum) Modulates Oxytocin Signaling Pathway via CALM3-mediated Calcium Signaling: A Protein-protein Interaction Network and Functional Enrichment Analysis. Hajar Sadat Sadeghi, et al. Basic Clin Neurosci. 2025 Nov;16(6). PMC13228112, F3
Pathway figure: Flaxseed (Linum usitatissimum) Modulates Oxytocin Signaling Pathway via CALM3-mediated Calcium Signaling: A Protein-protein Interaction Network and Functional Enrichment Analysis
